2'-Hydroxyformononetin <=> 7-Hydroxy-2',4',5'-trimethoxyisoflavone
KEGG reaction R07735

## Equation
2'-Hydroxyformononetin <=> 7-Hydroxy-2',4',5'-trimethoxyisoflavone

## Compounds
- 2'-Hydroxyformononetin (C02920, C16H12O5)
- 7-Hydroxy-2',4',5'-trimethoxyisoflavone (C16188, C18H16O6)

## Substrate-product pairs
- 2'-Hydroxyformononetin / 7-Hydroxy-2',4',5'-trimethoxyisoflavone (RC01916)

## Pathways
- Isoflavonoid biosynthesis (map00943)
- Biosynthesis of secondary metabolites (map01110)

## Comment
- multi-step reaction
- incomplete reaction
